MNXR133229: reaction in the MetaNetX namespace

Reaction: 3-epi-Trihydroxyvitamin D3 + NADP(+) + H2O = 3-epi-1-alpha, 25-Dihydroxyvitamin D3 + O2 + NADPH
Not balanced or not checked.
EC numbers: 1.14

The same reaction in each source database:
- SABIO-RK 7150: H+ + NADPH + O2 + 3-epi-1-alpha, 25-Dihydroxyvitamin D3 = H2O + NADP+ + 3-epi-Trihydroxyvitamin D3
